# FMN regulon

Organism: Clostridium hiranonis DSM 13275
Source: RegPrecise 3
Regulator type: RNA regulatory element
Size: 5 genes in 2 operons
Method: comparative genomics reconstruction; positions are relative to the first gene's start codon

Regulated operons:
- ribU. Element: GATGTCTTCAGGGCA... at -311 (score 112.6). Genes: ribU (CLOHIR_01113): Substrate-specific component RibU of riboflavin ECF transporter.
- ribD-ribE-ribBA-ribH. Element: ACTATCTTCAGGGCA... at -211 (score 123). Genes: ribD (CLOHIR_00483): Diaminohydroxyphosphoribosylaminopyrimidine deaminase (EC 3.5.4.26) / 5-amino-6-(5-phosphoribosylamino)uracil reductase (EC 1.1.1.193); ribE (CLOHIR_00484): Riboflavin synthase alpha chain (EC 2.5.1.9); ribBA (CLOHIR_00485): 3,4-dihydroxy-2-butanone 4-phosphate synthase / GTP cyclohydrolase II (EC 3.5.4.25); ribH (CLOHIR_00486): 6,7-dimethyl-8-ribityllumazine synthase (EC 2.5.1.9).

Biological process: Riboflavin biosynthesis
Effector: Flavin mononucleotide
Regulator family: RF00050
Regulog: FMN - Clostridia-2
